SLTM: innate immunity interactions
Curated in InnateDB. Organism: Homo sapiens.

BMI1 physically associates with SLTM (physical association). coimmunoprecipitation, epithelial cell, prostate gland, PMID 24457600